ArsR regulon
Mycobacterium abscessus ATCC 19977, RegPrecise 3

Biological process: Arsenic resistance
Effector: Arsenite; Arsenate
Regulator family: ArsR
Regulator locus tag: MAB_4862
Regulog: ArsR - Mycobacteriaceae
Regulator type: Transcription factor
Regulation mode: repressor
Size: 6 genes in 2 operons
Method: comparative genomics reconstruction; positions are relative to the first gene's start codon

Regulated operons:
- arsR-arsB-arsC. Site: TATCGATGTATGTCGAAT at -9 (score 4.9). Genes: arsR (MAB_4862): Arsenic resistance transcriptional regulator ArsR, ArsR family; arsB (MAB_4863): Arsenite efflux membrane protein; arsC (MAB_4864): Arsenate reductase (EC 1.20.4.1).
- PF00903-arsB-arsC. Site: GTTTGACATATGTCAAAG at -83 (score 4.6). Genes: PF00903 (MAB_2566): Glyoxalase/Bleomycin resistance protein/Dioxygenase superfamily; arsB (MAB_2567): Arsenite efflux membrane protein; arsC (MAB_2568): Arsenate reductase (EC 1.20.4.1).
